Organism: Homo sapiens

Regulation collected from pathway and interaction resources:
- AR (Androgen receptor) regulates transcription of [this gene product] [HTRIdb; PMID 20610535]

Intercellular roles and location: intracellular

Target: CDPF1
Identifier: Q6NVV7
Protein name: Cysteine-rich DPF motif domain-containing protein 1